Automatic matches of the figure's words to Homo sapiens gene names (unchecked): BMP2, SMAD1, SMAD5, IHH, GSK3B, WNT7B, CTNNB1, APC

Caption: Wnt signaling has important indirect as well as direct effects on PDCs. Wnt signaling is involved in endochondral bone development (pink pathway). One of its ligands, Wnt7b, is expressed in the perichondrium dependent on Ihh signaling (violet pathway). The Wnt ligand signals via a seven transmembrane G-protein coupled receptor (GPCR), Frz, together with LRP5/6 co-receptors, initiating canonical Wnt signaling pathway. The Frz receptor leads to phosphorylation and activation of the Dsh protein. The activated Dsh inhibits the combination ability of GSK3β, leading to accumulation of free and unphosphorylated β-Catenin in the cytoplasm, which then translocates to the nucleus. There, β-Catenin binds to TCF/LEF, promoting changes in the transcriptional machinery that leads to expression of several target genes. Eventually, Wnt signaling promotes osteogenesis and angiogenesis during bone development and formation. Interestingly, in the injured periosteum, BMP2 (blue pathway) represses β-catenin-dependent Wnt signaling to induce chondrogenic cell fate determination. In part, it indicates the pro-osteogenesis and anti-chondrogenesis capacity of Wnt signaling. However, Wnt signaling is also demonstrated to act on PDCs and induce both osteogenesis and chondrogenesis. Thus, Wnt signaling enhances osteogenesis, its effect on chondrogenesis is not clear. β-catenin-independent pathway (non-canonical pathway, pink pathway) is activated when PDCs are loaded with mechanical stress. The binding of Wnt ligands to Frz receptor and co-receptor ROR2 induces osteoclastogenesis through Jnk. Frz: Frizzled; LRP5/6: lipoprotein receptor-related protein 5/6; Dsh: Disheveled; TCF: T-cell factor; LEF: lymphoid-enhancing factor; Jnk: c-jun N-terminal kinase; P: phosphorylation
Paper: Periosteum Containing Implicit Stem Cells: A Progressive Source of Inspiration for Bone Tissue Regeneration. Xinyuan Zhang, et al. Int J Mol Sci. 2024 Feb;25(4). PMC10889827, F4
Pathway figure: Wnt signaling has important indirect as well as direct effects on PDCs
